A KEGG ortholog group

## Functional classification
  KEGG Orthology (KO) > Brite Hierarchies > Protein families: metabolism > Peptidases and inhibitors
  Peptidases and inhibitors > Metallo peptidases > Family M20

This ortholog is aminobenzoyl-glutamate utilization protein B.
KEGG ortholog K12941
Symbol: abgB

## Genes in model organisms
  Escherichia coli K-12 MG1655: abgB

## Cross-references
  COG: COG1473

## References
  Hussein MJ et al. Characterization of mutations that allow p-aminobenzoyl-glutamate utilization by Escherichia coli. J Bacteriol 180:6260-8 (1998) PMID:9829935
